Text mining of the figure suggests these Homo sapiens genes: PIK3R5, PIK3CA, PIK3CG, PIK3R3, PIK3R6, AKT2, AKT1, PIK3CB, IRS1, AKT3, RPS6KB1, PIK3CD, PIK3R4

Caption: Insulin signaling pathway. Excess dietary arginine level (2.70%) resulted in protein S6 kinase 1 (S6K1) was over-expressed, which led to negative feedback in insulin resistance including inhibition of Insulin receptor substrate 1 (IRS-1); Phosphoinositide 3-kinase (PI3K) and Protein kinase B (Akt).
Paper: Dietary arginine affects the insulin signaling pathway, glucose metabolism and lipogenesis in juvenile blunt snout bream Megalobrama amblycephala. Hualiang Liang, et al. Sci Rep. 2017;7:7864. PMC5554147, F7
Pathway figure: Insulin signaling pathway
